Simendan
Homo sapiens, Comparative Toxicogenomics Database, MeSH D000077464

Simendan results in decreased activity of protein:
- KCNH2 (PMID 24052561)

Simendan results in decreased expression of protein:
- NPPB (PMID 16084762)

Simendan affects the activity of protein:
- TP53 (PMID 35435491)

Interactions in context:
- NAT2 protein polymorphism results in increased acetylation of and results in increased activity of Simendan (PMID 15489122)
- NAT2 protein results in increased acetylation of and results in increased activity of Simendan (PMID 15489122)
- Simendan inhibits the reaction [pregna-4,17-diene-3,16-dione results in decreased activity of NR1H4 protein] (PMID 25257666)

Effects on cell and tissue processes:
- Simendan results in increased cardiac muscle cell contraction, in Induced Pluripotent Stem Cells, Myocytes, Cardiac (PMID 25538221)
- Simendan affects regulation of blood circulation, in Heart (PMID 8706769)
- Simendan results in decreased regulation of blood pressure, in Cardiovascular System (PMID 10980898, 11322869, 14635367)
- Simendan results in increased regulation of heart rate, in Heart (PMID 10774799, 10980898, 11322869)
- Simendan results in increased vasodilation, in Blood Vessels (PMID 14635367, 7747690)
